Compound: Hydroxymethylbilane
KEGG compound C01024

Properties
Formula: C40H46N4O17
Exact mass: 854.2858
Mol weight: 854.81

Reactions
4 Porphobilinogen + H2O <=> Hydroxymethylbilane + 4 Ammonia (R00084, EC 2.5.1.61)
Hydroxymethylbilane <=> Uroporphyrinogen III + H2O (R03165, EC 4.2.1.75)
Hydroxymethylbilane <=> Uroporphyrinogen I + H2O (R03166)

Pathways
Porphyrin metabolism (map00860)
Metabolic pathways (map01100)
Biosynthesis of secondary metabolites (map01110)
Microbial metabolism in diverse environments (map01120)
Biosynthesis of cofactors (map01240)

Modules
Heme biosynthesis, plants and bacteria, glutamate => heme (M00121)
Siroheme biosynthesis, glutamyl-tRNA => siroheme (M00846)
Heme biosynthesis, animals and fungi, glycine => heme (M00868)
Heme biosynthesis, bacteria, glutamyl-tRNA => coproporphyrin III => heme (M00926)

Cross-references
CAS: 71861-60-4
PubChem: 4269
ChEBI: 16645
KNApSAcK: C00007374
J-GLOBAL: J618.630K
